Organism: Homo sapiens
Source: CORUM
Cell line: HeLa cells
Purification: affinity chromatography technology
Reference: PMID 9660920

Subunits (2):
- RAN (RAN, member RAS oncogene family): GTP-binding nuclear protein Ran
- XPOT (exportin for tRNA): Exportin-T

Complex: RAN-XPOT complex
tRNAs are synthesized in the nucleus and after several maturation steps exported to the cytoplasm by the RAN-XPOT complex. XPOT can distinguish tRNA from other highly structured RNA species.
Synonyms: RanGTP-XPOT complex
Functions: nucleus; cytoplasm; RNA export from nucleus
